parA to parB operon
Bacillus subtilis 168, SubtiWiki

Genes in order:
1. parA (BSU_40970): negative regulator of SW.4.2 initiation
2. parB (BSU_40960): [a protein]-loading protein

Repressed by: spo0A
